PLN (phospholamban)
Homo sapiens, PhosphoSitePlus regulatory sites

Protein type: Inhibitor; Membrane protein, integral
UniProt: P26678

Modified sites with a known effect (2):
- S16 phosphorylation: RSAIRRAsTIEMPQQ | domain Phospholamban | function: activity, induced; molecular association, regulation; activity, inhibited; protein conformation; enzymatic activity, induced | protein binding: SERCA2 (disrupted); ATP2A1 (disrupted) | PMID 11854448; 12134142; 18708665; 33897445; 35605666; 35805951
- T17 phosphorylation: SAIRRAStIEMPQQA | domain Phospholamban | function: molecular association, regulation; protein conformation | protein binding: SERCA2 (disrupted); ATP2A1 (disrupted) | PMID 11854448; 18708665
